# thapsigargin
Type: chemical
Organism: Homo sapiens
Identifier: CHEBI:9516

Targets:
thapsigargin (chemical) down-regulates the activity of ATP2A2 by chemical inhibition. PMID 30814986